A mathematical model

Component concentrations
  values: HCO3_int = 0 mM, HCO3_ext = 0 mM, Cl_int = 175 mM, Cl_ext = 0 mM
  d(HCO3_int)/dtime = 0
  d(HCO3_ext)/dtime = 0
  d(Cl_int)/dtime = 0
  d(Cl_ext)/dtime = 1

This is Weinstein_2000_AE1 (CellML model, repository biosimulations/biosimulations-physiome).

Publication: PMID 10894785

This is the CellML description of the Weinstein 2000 quantitative model of AE1 (Cl/HCO3 exchanger)
renal ion transport kidney medullary collecting duct